Automatic matches of the figure's words to Homo sapiens gene names (unchecked): FAS, PTEN, CTNNB1, MAF, CAT

Caption: Regulation of key cellular signaling pathways by EGCG. Schematic representation of the biological effects of EGCG on membrane receptors (TNFR, fas ligand, and laminin receptor) and intracellular kinases. EGCG inhibits NF-κB, COX-2, MAPK, and PI3K/AKT signaling to suppress inflammation and abnormal cell proliferation; activates p53 and caspase cascades to induce apoptosis; and enhances antioxidant properties through stimulation of the Nrf2/ARE pathway, thereby contributing to cellular homeostasis and protection against oxidative stress
Paper: Multifunctional electrospun PCL/CNT/EGCG nerve conduits with a collagen hydrogel for enhanced sciatic nerve regeneration. Fahimeh Ahmadi, et al. J Transl Med. 2026;24(NA). PMC12837218, F1
Pathway figure: Key cellular signaling pathways by EGCG
